Pathway figure: NKG2D Receptor Complex and Species-Specific Signaling Pathways
Paper: The Metabolic Regulation of the NKG2D-Positive NK and T Cells and Their Role in Disease Progression. Jiayi Tang, et al. Biomolecules. 2025 Nov;15(11). PMC12650558, F1
Automatic matches of the figure's words to Homo sapiens gene names (unchecked): MICA, MICB, RAE1, SYK, ZAP70

Caption: The NKG2D Receptor Complex and Species-Specific Signaling Pathways. The NKG2D activating receptor recognizes a diverse family of stress-induced ligands (e.g., MICA/B, ULBPs, RAE-1, H60, MULT1) presented on target cells. NKG2D associates with different signaling adapter proteins in a species-specific manner: it couples exclusively with DAP10 in humans but can associate with both DAP10 and DAP12 in mice. Engagement of the NKG2D-DAP10 complex recruits the GRB2-VAV1 complex and the p85 subunit of PI3K [15]. This signaling axis promotes cell survival, proliferation, and cytokine production. In mice, the NKG2D-DAP12 complex signals through the Syk and ZAP70 tyrosine kinases [15]. This pathway potently activates the cytotoxic response. The integration of signals from these distinct pathways leads to the full activation of NK cells, enabling them to eliminate stressed, infected, or transformed target cells. Created with BioGDP.com [16]
